MNXR186678: reaction in the MetaNetX namespace

Reaction: diphosphate (MNXM11) + 2-(geranylfernesyl)phenazine (MNXM818402) = 2-hydroxyphenazine (MNXM14268) + (2E,6E,10E,14E)-geranylfarnesyl diphosphate (MNXM732668)
Mass and charge balanced.
Compounds:
- diphosphate (MNXM11; chebi:33019), HO7P2, charge -3, SMILES [H]OP(=O)([O-])OP(=O)([O-])[O-]
- 2-(geranylfernesyl)phenazine (MNXM818402; metacycM:CPD-19846), C37H48N2O, charge 0, SMILES CC(C)=CCC/C(C)=C/CC/C(C)=C/CC/C(C)=C/CC/C(C)=C/COC1=CC2=NC3=CC=CC=C3N=C2C=C1
- 2-hydroxyphenazine (MNXM14268; metacycM:CPD-9546), C12H8N2O, charge 0, SMILES O=C1C=CC2=NC3=C(C=CC=C3)NC2=C1
- (2E,6E,10E,14E)-geranylfarnesyl diphosphate (MNXM732668; chebi:57907), C25H41O7P2, charge -3, SMILES CC(C)=CCC/C(C)=C/CC/C(C)=C/CC/C(C)=C/CC/C(C)=C/COP(=O)([O-])OP(=O)([O-])[O-]
EC numbers: 4.2.3

The same reaction in each source database:
- MetaCyc RXN-18523: all-trans-pentaprenyl diphosphate + 2-hydroxyphenazine => 2-(geranylfernesyl)phenazine + diphosphate
- ModelSEED rxn46081: pendp + 2-hydroxy-5,10-diazaanthracene = PPi + H+ + 2-(geranylfernesyl)phenazine
